Causal activity model. Organism: Homo sapiens.

1. ubiquitin protein ligase activity, enabled by PEX2 [PMID 27597759]
   input: PEX5 [PMID 27597759]
   occurs in: peroxisomal membrane [PMID 12751901]
   part of: protein monoubiquitination (part of pexophagy (part of cellular response to reactive oxygen species)) [PMID 27597759]
   provides input for step 2 (SQSTM1 protein-macromolecule adaptor activity) [PMID 27597759]
2. protein-macromolecule adaptor activity, enabled by SQSTM1 [PMID 26344566]
   input: PEX5 [PMID 26344566]
   occurs in: cytosol [PMID 8650207]
   part of: pexophagy [PMID 26344566]
3. peroxisome signal sequence receptor activity, enabled by PEX5 [PMID 26344566]
   input: ATM [PMID 26344566]
   occurs in: cytosol [PMID 16314507]
   part of: protein import into peroxisome matrix (part of cellular response to reactive oxygen species) [PMID 26344566]
   directly positively regulates (+) step 4 (PEX5 protein carrier activity)
4. protein carrier activity, enabled by PEX5 [PMID 26344566]
   input: ATM [PMID 26344566]
   occurs in: cytosol [PMID 16314507]
   part of: protein import into peroxisome matrix (part of cellular response to reactive oxygen species) [PMID 26344566]
   directly positively regulates (+) step 5 (PEX14 protein-macromolecule adaptor activity)
5. protein-macromolecule adaptor activity, enabled by PEX14 [PMID 11438541]
   input: PEX5 [PMID 11438541]; ATM [PMID 26344566]
   occurs in: peroxisomal membrane [PMID 19197237]
   part of: protein import into peroxisome matrix, docking (part of cellular response to reactive oxygen species) [PMID 11438541]
   directly positively regulates (+) step 6 (PEX14 transmembrane protein transporter activity); step 7 (PEX13 transmembrane protein transporter activity)
6. transmembrane protein transporter activity, enabled by PEX14 [PMID 28765278]
   input: PEX5 [PMID 28765278]; ATM [PMID 26344566]
   occurs in: peroxisomal membrane [PMID 28765278]
   part of: protein import into peroxisome matrix, translocation (part of cellular response to reactive oxygen species) [PMID 28765278]
   directly positively regulates (+) step 8 (PEX5 protein carrier activity)
7. transmembrane protein transporter activity, enabled by PEX13 [PMID 28765278]
   input: PEX5 [PMID 30414318]; ATM [PMID 26344566]
   occurs in: peroxisomal membrane [PMID 19197237]
   part of: protein import into peroxisome matrix, translocation (part of cellular response to reactive oxygen species) [PMID 28765278]
   directly positively regulates (+) step 8 (PEX5 protein carrier activity)
8. protein carrier activity, enabled by PEX5 [PMID 21976670]
   input: ATM [PMID 26344566]
   occurs in: peroxisomal matrix [PMID 24662292]
   part of: protein import into peroxisome matrix (part of cellular response to reactive oxygen species) [PMID 26344566]
   directly positively regulates (+) step 11 (PEX10 transmembrane protein transporter activity); step 10 (PEX2 transmembrane protein transporter activity); step 9 (PEX12 transmembrane protein transporter activity)
9. transmembrane protein transporter activity, enabled by PEX12 [PMID 35768507]
   input: PEX5 [PMID 35768507]
   occurs in: peroxisomal membrane [PMID 12751901]
   part of: protein import into peroxisome matrix, substrate release (part of cellular response to reactive oxygen species) [PMID 35768507]
   directly positively regulates (+) step 12 (PEX5 protein carrier activity) [PMID 35768507]
10. transmembrane protein transporter activity, enabled by PEX2 [PMID 35768507]
   input: PEX5 [PMID 35768507]
   occurs in: peroxisomal membrane [PMID 12751901]
   part of: protein import into peroxisome matrix, substrate release (part of cellular response to reactive oxygen species) [PMID 35768507]
   directly positively regulates (+) step 12 (PEX5 protein carrier activity) [PMID 35768507]
11. transmembrane protein transporter activity, enabled by PEX10 [PMID 35768507]
   input: PEX5 [PMID 35768507]
   occurs in: peroxisomal membrane [PMID 12751901]
   part of: protein import into peroxisome matrix, substrate release (part of cellular response to reactive oxygen species) [PMID 35768507]
   directly positively regulates (+) step 12 (PEX5 protein carrier activity) [PMID 35768507]
12. protein carrier activity, enabled by PEX5 [PMID 26344566]
   occurs in: peroxisomal matrix [PMID 24662292]
   output: ATM [PMID 26344566]
   part of: protein import into peroxisome matrix, substrate release (part of cellular response to reactive oxygen species) [PMID 26344566]
   directly positively regulates (+) step 13 (ATM protein serine/threonine kinase activity) [PMID 26344566]
13. protein serine/threonine kinase activity, enabled by ATM [PMID 26344566]
   input: PEX5 [PMID 26344566]
   occurs in: peroxisomal matrix [PMID 26344566]
   part of: cellular response to reactive oxygen species [PMID 26344566]
   directly positively regulates (+) step 1 (PEX2 ubiquitin protein ligase activity) [PMID 26344566]

Gene products: ATM, PEX10, PEX12, PEX13, PEX14, PEX2, PEX5, SQSTM1

Model: Import of ATM into peroxisomes y in response to reactive oxygen species via the PEX5-dependent import pathway, leading to PEX5 ubiquitination and pexophagy (Human)